Curated chemical-gene interactions, Comparative Toxicogenomics Database
Organism: Cavia porcellus

The compound binds to protein:
- DRD2 (PMID 6147851)

The compound results in decreased expression of protein:
- FCGR2B (PMID 10075867)

Compound: Chlorpromazine (MeSH D002746)
